One subsystem of Ankrah2021 - Genome scale metabolic model of Drosophila gut microbe Acetobacter fabarum (BioModels MODEL2002040002), a genome-scale metabolic model of Acetobacter fabarum: 6 reactions and 6 genes.

reaction | equation | compartment | EC | gene rule | PMID
Nucleoside-diphosphate kinase (ATP:dCDP) | ADP + dCTP <=> ATP + dCDP | cytoplasm | 2.7.4.6 | HK20_12665 | -
DTMP kinase | ATP + dTMP <=> ADP + dTDP | cytoplasm | 2.7.4.9 | HK20_01165 | -
Nucleoside-diphosphate kinase (ATP:dTDP) | ATP + dTDP <=> ADP + dTTP | cytoplasm | 2.7.4.6 | HK20_12665 | -
Ribonucleoside-diphosphate reductase (UDP) | Reduced thioredoxin + UDP => dUDP + H2O + Oxidized thioredoxin | cytoplasm | 1.17.4.1 | HK20_00740 or HK20_00735 | -
Nucleoside-diphosphate kinase (ATP:dUDP) | ATP + dUDP <=> ADP + dUTP | cytoplasm | 2.7.4.6 | HK20_12665 | -
DUTP diphosphatase | dUTP + H2O => dUMP + H+ + Diphosphate | cytoplasm | 3.6.1.23 | HK20_01660 or HK20_01130 | -

Genes: HK20_12665, HK20_01165, HK20_00740, HK20_00735, HK20_01660, HK20_01130

Subsystem: Pyrimidine metabolism (deoxyribonucleotide de novo biosynthesis)